Pathway figure: Proposed model for illustrating the essential roles of DNA sensors in recognition and innate interferons (IFNs) production during ectromelia virus (ECTV) infection
Paper: The cGas–Sting Signaling Pathway Is Required for the Innate Immune Response Against Ectromelia Virus. Wen-Yu Cheng, et al. Front Immunol. 2018;9:1297. PMC6010520, F9
Automatic matches of the figure's words to Homo sapiens gene names (unchecked): CGAS, IRF7, DDX41, TBK1, IRF3, TLR9

Caption: Proposed model for illustrating the essential roles of DNA sensors in recognition and innate interferons (IFNs) production during ectromelia virus (ECTV) infection. Upon viral entry, some of ECTV virions are processed in the endosome, and viral DNA is firstly detected by Tlr9, which signals through the Myd88–Irf7 axis to promote expression of type I IFNs. Moreover, some of viral DNA is detected by the cytosolic DNA sensor cGas, and cGas catalyzes the formation of cGMP-AMP (cGAMP), which through the Sting–Tbk1–Irf3/7 axis leads to the activation of IFN responses. Other cytosolic DNA sensors, including Ifi204 and Ddx41, potentially recognize viral DNA present in the cytoplasm for the activation of IFN responses. DAI, one of the receptors upstream of Sting, has been ruled out as the critical DNA sensor for the activation of IFN responses during an ECTV infection.
